blf (ZFIN:ZDB-GENE-050721-1)
Organism: Danio rerio
Type: Gene Ontology causal activity model

Annotated activities:
- blf acts causally upstream of or within convergent extension [mutant phenotype: PMID 15890328]